Transcription factor: HAND1 (heart and neural crest derivatives expressed 1)
Organism: Homo sapiens
Source: CollecTRI
Content: signed transcription factor to target gene interactions collected from curated and text-mined resources

Repressed targets (1):
- NGFR (nerve growth factor receptor): ExTRI, GEREDB; PMID 10837146, 18724272

Targets with no sign in the literature, counted as activated by default (14):
- ASCL2 (achaete-scute family bHLH transcription factor 2): GEREDB; PMID 10611232
- NGF (nerve growth factor): ExTRI; PMID 18724272
- DBH (dopamine beta-hydroxylase): ExTRI; PMID 22323723
- FGF8 (fibroblast growth factor 8): ExTRI; PMID 19170063
- GHRHR (growth hormone releasing hormone receptor): ExTRI; PMID 9032280
- HAND1 (heart and neural crest derivatives expressed 1): ExTRI; PMID 19060921
- TH (tyrosine hydroxylase): ExTRI; PMID 22323723
- IL4 (interleukin 4): ExTRI; PMID 9032280
- TWIST2 (twist family bHLH transcription factor 2): ExTRI; PMID 15226298
- CSH1 (chorionic somatomammotropin hormone 1): GEREDB; PMID 12017545
- NPPA (natriuretic peptide A): GEREDB; PMID 16043483
- NTRK1 (neurotrophic receptor tyrosine kinase 1): ExTRI; PMID 18724272
- TNFRSF1B (TNF receptor superfamily member 1B): ExTRI; PMID 10837146
- PHOX2B (paired like homeobox 2B): ExTRI; PMID 16280598
